MNXR166535: costunolide synthase

Reaction: reduced [NADPH--hemoprotein reductase] (MNXM1090405) + germacra-1(10),4,11(13)-trien-12-oate (MNXM1830) + O2 (MNXM735438) = oxidized [NADPH--hemoprotein reductase] (MNXM1090406) + (+)-costunolide (MNXM735753) + 2 H2O (WATER)
Not balanced or not checked.
EC numbers: 1.14.14.150 (costunolide synthase)

The same reaction in each source database:
- Rhea 28230: germacra-1(10),4,11(13)-trien-12-oate + reduced [NADPH--hemoprotein reductase] + O2 = (+)-costunolide + oxidized [NADPH--hemoprotein reductase] + 2 H2O
